Arachidonic acid metabolism

Organism: Saccharomyces cerevisiae S288C
Source: YMDB

Reactions of these enzymes among the pathway's metabolites:
1. leukotriene A4 + water <=> leukotriene B4; enzyme: Leukotriene A-4 hydrolase (LAP2)

Proteins:
Glutathione peroxidase 2 (GPX2, YBR244W, P38143); Glutathione peroxidase 1 (GPX1, YKL026C, P36014); Gamma-glutamyltransferase (ECM38, YLR299W, Q05902); Leukotriene A-4 hydrolase (LAP2, YNL045W, Q10740)

Metabolites:
leukotriene A4; leukotriene B4; PC(14:0/16:0); PC(14:0/16:1(9Z)); PC(14:1(9Z)/16:1(9Z)); PC(16:0/16:0); PC(16:0/16:1(9Z)); PC(16:0/18:0); PC(16:0/18:1(9Z)); PC(16:1(9Z)/16:1(9Z)); PC(16:1(9Z)/18:1(9Z)); PC(18:0/18:0); PC(18:0/18:1(9Z)); PC(18:1(9Z)/18:1(9Z))